A KEGG ortholog group

[Functional classification]
- KEGG Orthology (KO) > Brite Hierarchies > Protein families: genetic information processing > Transcription factors
- Transcription factors > Eukaryotic type > Other transcription factors > DMRT

This ortholog is doublesex- and mab-3-related transcription factor 8.
KEGG ortholog K19494
Symbol: DMRT8, DMRTC1

[Genes in model organisms]
- Homo sapiens (human): DMRTC1, DMRTC1B
- Mus musculus (house mouse): Dmrtc1b, Dmrtc1c2, Dmrtc1a, Dmrtc1c1
- Rattus norvegicus (rat): Dmrtc1a, Dmrtc1b

[Cross-references]
- GO: 0000987

[References]
- Bellefroid EJ et al. Expanding roles for the evolutionarily conserved Dmrt sex transcriptional regulators during embryogenesis. Cell Mol Life Sci 70:3829-45 (2013) PMID:23463235
- Veith AM et al. Male-biased expression of X-chromosomal DM domain-less Dmrt8 genes in the mouse. Genomics 88:185-95 (2006) PMID:16488114
